MNXR202329: reaction in the MetaNetX namespace

Reaction: (10E,12Z)-octadecadienoate + H2O = (10S)-hydroxy-(12Z)-octadecenoate
Mass and charge balanced.

The same reaction in each source database:
- Rhea 75727: (10E,12Z)-octadecadienoate + H2O = (10S)-hydroxy-(12Z)-octadecenoate
